ntrk1 (ZFIN:ZDB-GENE-980526-118)
Organism: Danio rerio
Type: Gene Ontology causal activity model

Annotated activities:
- ntrk1 acts causally upstream of or within neutrophil mediated immunity [PMID 25359976]
- ntrk1 acts causally upstream of or within defense response to bacterium [PMID 25359976]
- ntrk1 acts causally upstream of or within inflammatory response to wounding [PMID 25359976]